Curated chemical-gene interactions, Comparative Toxicogenomics Database
Organism: Danio rerio

Interactions in context:
- the compound affects the reaction [Copper Sulfate affects the expression of BAXA mRNA] (PMID 38211931)
- the compound promotes the reaction [Copper Sulfate results in increased expression of BCL2A mRNA] (PMID 38211931)
- the compound inhibits the reaction [Copper Sulfate results in decreased expression of IL10 mRNA] (PMID 38211931)
- the compound inhibits the reaction [Copper Sulfate results in increased expression of IL1B mRNA] (PMID 38211931)
- the compound inhibits the reaction [Copper Sulfate results in increased expression of IL6 mRNA] (PMID 38211931)
- the compound promotes the reaction [Copper Sulfate results in increased expression of MARCO mRNA] (PMID 38211931)
- the compound inhibits the reaction [Copper Sulfate results in increased expression of STAT1A mRNA] (PMID 38211931)
- the compound inhibits the reaction [Copper Sulfate results in increased expression of STAT3 mRNA] (PMID 38211931)
- the compound inhibits the reaction [Copper Sulfate results in increased expression of STAT6 mRNA] (PMID 38211931)

Effects on cell and tissue processes:
- the compound promotes the reaction [Copper Sulfate results in increased macrophage activation], in Lateral Line System (PMID 38211931)
- the compound inhibits the reaction [Copper Sulfate results in increased necrotic cell death], in Lateral Line System (PMID 38211931)
- the compound inhibits the reaction [Copper Sulfate results in decreased neuromast hair cell development], in Lateral Line System (PMID 38211931)
- the compound inhibits the reaction [Copper Sulfate results in increased neutrophil migration], in Lateral Line System (PMID 38211931)

Compound: xanthohumol (MeSH C104536)
